Participants:
- tetradecanoate (outside): CHEBI:30807; formula C14H27O2, charge -1; SMILES CCCCCCCCCCCCCC(=O)[O-]
- tetradecanoate (inside): CHEBI:30807; formula C14H27O2, charge -1; SMILES CCCCCCCCCCCCCC(=O)[O-]
Reaction SMILES (left to right): CCCCCCCCCCCCCC(=O)[O-]>>CCCCCCCCCCCCCC(=O)[O-]
Status: approved, transport across a membrane, chemically balanced.

Enzymes curated in Swiss-Prot (5 proteins, 5 organisms):
- Homo sapiens (Human): CD36, Platelet glycoprotein 4 (P16671; experimental; PMID:21395585)
- Bos taurus (Bovine): CD36, Platelet glycoprotein 4 (P26201; by similarity)
- Mesocricetus auratus (Golden hamster): CD36, Platelet glycoprotein 4 (P70110; by similarity)
- Mus musculus (Mouse): Cd36, Platelet glycoprotein 4 (Q08857; curator inference; PMID:32958780)
- Rattus norvegicus (Rat): Cd36, Platelet glycoprotein 4 (Q07969; by similarity)

Literature: PMID:21395585

These participants make up RHEA:45252: tetradecanoate(out) = tetradecanoate(in)
Gene Ontology function: GO:0005324 long-chain fatty acid transmembrane transporter activity
Specific form of: a long-chain fatty acid(out) = a long-chain fatty acid(in) (RHEA:39283)
